Curated chemical-gene interactions, Comparative Toxicogenomics Database
Organism: Rattus norvegicus

The compound results in decreased activity of protein:
- Abcc8 (PMID 17561960)

Interactions in context:
- the compound promotes the reaction [8-azidoadenosine 5'-triphosphate binds to ABCC6 protein] (PMID 12069597)
- Cobalt promotes the reaction [the compound promotes the reaction [8-azidoadenosine 5'-triphosphate binds to ABCC6 protein]] (PMID 12069597)
- Magnesium Chloride promotes the reaction [the compound promotes the reaction [8-azidoadenosine 5'-triphosphate binds to ABCC6 protein]] (PMID 12069597)
- Manganese promotes the reaction [the compound promotes the reaction [8-azidoadenosine 5'-triphosphate binds to ABCC6 protein]] (PMID 12069597)
- Nickel promotes the reaction [the compound promotes the reaction [8-azidoadenosine 5'-triphosphate binds to ABCC6 protein]] (PMID 12069597)

Compound: beryllium fluoride (MeSH C035982)
